Curated chemical-gene interactions, Comparative Toxicogenomics Database (part 1 of 5)
Organism: Homo sapiens

The compound results in increased expression of mRNA:
- ACSL3, CAMKK2, CDC6, CRLS1, DYNLL2, EIF2B5, EVI5, FADS1, GNAI3, HMGCR, INSIG1, ITGB5, KLK2, KLK3, MAP7, MED28, MMP16, NGLY1, RRP12, SPCS3, TGS1, TMEM50A, TRGV9, UBE2J1 (PMID 16751804)
- CYP11B2, CYP21A2, HSD17B1, HSD17B4, HSD3B2 (PMID 16935330)
- CGB3, LGALS13, SDC1 (PMID 35908931)
- CGB7, FLT1, PGF (PMID 33144174)
- CYP11A1, CYP19A1, STAR (PMID 14691014)
- FGF2, FGFR1, FGFR2 (PMID 10320526)
- MITF, SLC45A2, TYRP1 (PMID 17460731)
- NR5A2, PPARGC1A, PPARGC1B (PMID 16357189)
- SLC30A1, SLC30A2, SLC30A4 (PMID 16503475)
- SLC3A2, SLC7A5, SLC7A8 (PMID 28786956)
- ABCC2, ABCG2 (PMID 19580841)
- ADM, HK2 (PMID 38296531)
- CGB1, GCM1 (PMID 37385477)
- CGB2, ERVFRD-1 (PMID 29679653)
- CYP3A4, KYAT1 (PMID 37544576)
- EREG, TOB1 (PMID 15313392)
- PAX8, WT1 (PMID 15961562)
- PDE4B, PDE4D (PMID 15967414)
- ABCB1 (PMID 12926078)
- ADRA2C (PMID 24701590)
- ADRB2 (PMID 24705868)
- ALPP (PMID 16036225)
- AREG (PMID 15284208)
- BDNF (PMID 19189864)
- CD55 (PMID 22553215)
- CYP11B1 (PMID 17080404)
- CYP17A1 (PMID 15625562)
- DCT (PMID 28601556)
- ERVW-1 (PMID 31278978)
- ESRRA (PMID 20351196)
- HSD11B2 (PMID 24361490)
- IL11 (PMID 22138297)
- MC2R (PMID 20726872)
- NR4A2 (PMID 26023867)
- PNPLA6 (PMID 20380879)
- PRDX2 (PMID 36336211)
- PTGS2 (PMID 12493747)
- REN (PMID 9256163)
- SFTPC (PMID 2539393)
- SLC2A5 (PMID 12820898)
- SLC5A5 (PMID 16954431)
- SOD2 (PMID 12093828)
- TYR (PMID 23700242)

The compound results in decreased expression of mRNA:
- APPBP2, ATXN3, MAF, MTERF4, NAV1, NUMA1, PIAS1, SESN1, SLC30A7, ZBTB10 (PMID 16751804)
- ADAM12, ADAMTS1, EPS8, GAS6, LTBP2 (PMID 15313392)
- ABCC4, CSH2, GJA1, SLC1A5 (PMID 37385477)
- EIF5A2, GLI1, SNAI1, SNAI2 (PMID 30983542)
- ESR1, ESR2, GCM1, PPARG (PMID 31278978)
- SULT1E1, SULT2B1 (PMID 22446829)
- ABCB4 (PMID 12926078)
- AKR1C3 (PMID 28235592)
- CSH1 (PMID 29679653)
- EGR1 (PMID 29802914)
- IL13 (PMID 16083514)
- NR0B1 (PMID 20726872)
- NR1I2 (PMID 29933105)
- PRDX2 (PMID 36336211)
- SULT2A1 (PMID 17080404)
- ZFP36L2 (PMID 15967414)

The compound results in increased expression of protein:
- AR, INSIG1, KLK2, KLK3 (PMID 16751804)
- CGB3, HIF1A, SLC2A1 (PMID 38296531)
- MAP2, TH, TUBB3 (PMID 34897981)
- DCT, MITF (PMID 17460731)
- ERVFRD-1, ERVW-1 (PMID 31278978)
- ABCC2 (PMID 26049102)
- BDNF (PMID 19189864)
- CDH1 (PMID 30983542)
- CGA (PMID 33144174)
- ESRRA (PMID 20351196)
- FGF2 (PMID 10320526)
- HMOX1 (PMID 19483313)
- HSD11B2 (PMID 29802914)
- MUC4 (PMID 28049186)
- NR4A2 (PMID 19732956)
- PAX8 (PMID 15961562)
- SLC5A5 (PMID 16954431)
- SLC7A5 (PMID 28786956)
- SMN2 (PMID 19150990)
- SOCS3 (PMID 23782265)
- STAR (PMID 15967414)
- TP53 (PMID 10642304)
- TYRP1 (PMID 28601556)

The compound results in decreased expression of protein:
- GFAP, NES, SOX2 (PMID 34897981)
- ACTA2 (PMID 21603974)
- CDH1 (PMID 38301883)
- DNM1L (PMID 24792327)
- EGR1 (PMID 29802914)
- GLI1 (PMID 30983542)
- IL2RA (PMID 1709825)
- SESN1 (PMID 16751804)
- SLC1A5 (PMID 37385477)
- TYR (PMID 28849034)

The compound results in increased activity of protein:
- CNR1, CNR2 (PMID 28861508)
- CASP3 (PMID 20131233)
- CFTR (PMID 12914781)
- CYP11B1 (PMID 12525251)
- CYP19A1 (PMID 14691014)
- FGF8 (PMID 15193767)
- NR1I2 (PMID 29933105)
- NR3C1 (PMID 19255438)
- PRKACA (PMID 28601556)
- SOD2 (PMID 12093828)
- TYR (PMID 17460731)

The compound results in increased secretion of protein:
- CGB3, ERVFRD-1 (PMID 24361490)
- CGA (PMID 16503475)
- CGB1 (PMID 37385477)
- CRH (PMID 33144174)
- GAST (PMID 9277405)
- GH1 (PMID 19952226)
- LYZ (PMID 15234967)
- REN (PMID 9256163)

The compound affects the expression of mRNA:
- CYP11A1, CYP1A1, EPHX1, HMGCR, HSD17B1, HSD17B4, NR5A1 (PMID 20726872)
- HAMP (PMID 25633564)

The compound results in increased phosphorylation of protein:
- ADRB2 (PMID 14722251)
- CREB1 (PMID 17460731)
- PPP1R12A (PMID 21474433)
- PRKAR2A (PMID 25943029)
- VASP (PMID 32409581)

The compound affects the localization of protein:
- ADRA2C (PMID 24701590)
- AHR (PMID 17329248)
- CFTR (PMID 15994425)

The compound results in decreased secretion of protein:
- IL13, LTC4S (PMID 16083514)
- LYZ (PMID 15194485)

The compound affects the activity of protein:
- CDH1 (PMID 10413674)

The compound analog results in increased activity of protein mutant form:
- CFTR (PMID 22074181)

The compound results in increased activity of protein mutant form:
- CFTR (PMID 21724857)

The compound results in increased expression of:
- IGFBP1 (PMID 12093828)

The compound results in increased cleavage of protein:
- PARP1 (PMID 31278978)

The compound results in increased degradation of protein:
- SQSTM1 (PMID 25943029)

Interactions in context:
- the compound promotes the reaction [Diethylhexyl Phthalate results in decreased expression of ABCA1 mRNA] (PMID 37536456)
- N-(2-(4-bromocinnamylamino)ethyl)-5-isoquinolinesulfonamide inhibits the reaction [the compound results in increased expression of ABCB1 mRNA] (PMID 12926078)
- the compound inhibits the reaction [Doxorubicin results in increased expression of ABCB4 mRNA] (PMID 12926078)
- N-(2-(4-bromocinnamylamino)ethyl)-5-isoquinolinesulfonamide inhibits the reaction [the compound results in decreased expression of ABCB4 mRNA] (PMID 12926078)
- Valproic Acid inhibits the reaction [the compound results in decreased expression of ABCC4 mRNA] (PMID 37385477)
- the compound inhibits the reaction [anandamide inhibits the reaction [CREB1 protein modified form binds to ABCG2 promoter]] (PMID 30610963)
- cobaltous chloride inhibits the reaction [Valproic Acid inhibits the reaction [the compound results in increased expression of ADM mRNA]] (PMID 38296531)
- Valproic Acid inhibits the reaction [the compound results in increased expression of ADM mRNA] (PMID 38296531)
- [the compound co-treated with 1-Methyl-3-isobutylxanthine] affects the reaction [[Phenylephrine binds to and results in increased activity of ADRA1A protein] which affects the transport of Potassium] (PMID 19419905)
- AKAP13 protein modified form affects the reaction [the compound affects the localization of ADRA2C protein] (PMID 24701590)
- AKAP13 protein modified form affects the reaction [the compound results in increased expression of ADRA2C mRNA] (PMID 24701590)
- ADRB1 protein polymorphism affects the susceptibility to the compound (PMID 14502278)
- [the compound co-treated with 1-Methyl-3-isobutylxanthine] promotes the reaction [[ADRB1 protein binds to ADRB2 protein] which results in increased abundance of Cyclic AMP] (PMID 19419905)
- [the compound co-treated with 1-Methyl-3-isobutylxanthine] results in increased activity of [ADRB1 protein binds to ADRB2 protein] (PMID 19419905)
- [[the compound co-treated with 1-Methyl-3-isobutylxanthine] results in increased activity of [ADRB1 protein binds to ADRB2 protein]] affects the reaction [KCNH2 protein results in increased transport of Potassium] (PMID 19419905)
- the compound promotes the reaction [[AHR protein binds to RELB protein] which binds to CXCL8 promoter] (PMID 17823304)
- [the compound results in increased activity of AHR protein] which results in increased expression of CXCL8 mRNA (PMID 17823304)
- [the compound results in increased activity of AHR protein] which results in increased expression of CXCL8 protein (PMID 17823304)
- [the compound results in increased activity of AHR protein] which results in increased secretion of CXCL8 protein (PMID 17823304)
- N-(2-(4-bromocinnamylamino)ethyl)-5-isoquinolinesulfonamide inhibits the reaction [the compound promotes the reaction [[AHR protein binds to RELB protein] which binds to CXCL8 promoter]] (PMID 17823304)
- PDE2A protein inhibits the reaction [the compound affects the localization of AHR protein] (PMID 17329248)
- AKAP13 protein modified form inhibits the reaction [the compound results in increased phosphorylation of CREB1 protein] (PMID 24701590)
- the compound inhibits the reaction [Methotrexate results in increased activity of ALPI protein] (PMID 16598758)
- Chlorpromazine inhibits the reaction [the compound results in increased expression of ALPP mRNA] (PMID 16036225)
- Clozapine inhibits the reaction [the compound results in increased expression of ALPP mRNA] (PMID 16036225)
- [the compound results in increased abundance of Cyclic AMP] which results in increased expression of ALPP mRNA (PMID 16036225)
- Desipramine inhibits the reaction [the compound results in increased expression of ALPP mRNA] (PMID 16036225)
- AR protein affects the reaction [the compound results in decreased expression of SESN1 protein] (PMID 16751804)
- AR protein promotes the reaction [the compound results in increased expression of HMGCR protein] (PMID 16751804)
- AR protein promotes the reaction [the compound results in increased expression of INSIG1 protein] (PMID 16751804)
- AR protein promotes the reaction [the compound results in increased expression of KLK2 protein] (PMID 16751804)
- AR protein promotes the reaction [the compound results in increased expression of KLK3 protein] (PMID 16751804)
- the compound promotes the reaction [Metribolone results in increased activity of AR protein] (PMID 17219378)
- N-(2-(4-bromocinnamylamino)ethyl)-5-isoquinolinesulfonamide inhibits the reaction [the compound results in increased expression of AREG mRNA] (PMID 15967414)
- N-(2-(4-bromocinnamylamino)ethyl)-5-isoquinolinesulfonamide inhibits the reaction [the compound results in increased expression of AREG protein] (PMID 15967414)
- the compound inhibits the reaction [[Carvedilol co-treated with ARRB1 protein] results in increased expression of MIR190A mRNA] (PMID 24334028)
- [the compound co-treated with Diethylhexyl Phthalate] affects the expression of ATP5MF-PTCD1 mRNA (PMID 35892601)
- [S-(1,2-dichlorovinyl)cysteine co-treated with the compound] results in decreased expression of BCL2 mRNA (PMID 37544576)
- S-(1,2-dichlorovinyl)cysteine inhibits the reaction [the compound results in increased expression of BCL2 mRNA] (PMID 36336211)
- 1-bromopropane inhibits the reaction [the compound results in increased expression of BDNF mRNA] (PMID 19189864)
- 1-bromopropane inhibits the reaction [the compound results in increased expression of BDNF protein] (PMID 19189864)
- BMP6 protein inhibits the reaction [the compound results in increased expression of CYP11A1 mRNA] (PMID 18936084)
- BMP6 protein inhibits the reaction [the compound results in increased expression of CYP19A1 mRNA] (PMID 18936084)
- BMP6 protein inhibits the reaction [the compound results in increased expression of HSD3B1 mRNA] (PMID 18936084)
- BMP6 protein inhibits the reaction [the compound results in increased expression of OXT mRNA] (PMID 18936084)
- BMP6 protein inhibits the reaction [the compound results in increased expression of STAR mRNA] (PMID 18936084)
- BMP6 protein inhibits the reaction [the compound results in increased secretion of Progesterone] (PMID 18936084)
- FST protein inhibits the reaction [BMP6 protein inhibits the reaction [the compound results in increased secretion of Progesterone]] (PMID 18936084)
- [the compound co-treated with Diethylhexyl Phthalate] affects the expression of C4A mRNA (PMID 35892601)
- [the compound co-treated with Diethylhexyl Phthalate] affects the expression of C4B_2 mRNA (PMID 35892601)
- the compound inhibits the reaction [EDN1 protein results in increased expression of CALCRL mRNA] (PMID 25194819)
- KT 5720 inhibits the reaction [the compound results in increased activity of CASP3 protein] (PMID 20131233)
- 3',4'-dimethoxy-alpha-naphthoflavone inhibits the reaction [the compound results in increased expression of CD55 mRNA] (PMID 22553215)
- [the compound co-treated with Diethylhexyl Phthalate] affects the expression of CDRT4 mRNA (PMID 35892601)
- [1-Methyl-3-isobutylxanthine co-treated with the compound] results in increased activity of CFTR protein (PMID 16027156)
- [1-Methyl-3-isobutylxanthine co-treated with the compound] results in increased activity of CFTR protein mutant form (PMID 15163550)
- 3-((3-trifluoromethyl)phenyl)-5-((3-carboxyphenyl)methylene)-2-thioxo-4-thiazolidinone inhibits the reaction [[[the compound co-treated with Genistein] results in increased activity of CFTR protein] which results in increased transport of Iodides] (PMID 18230692)
- 4,4'-Diisothiocyanostilbene-2,2'-Disulfonic Acid inhibits the reaction [the compound results in increased activity of CFTR protein] (PMID 16038730)
- [5-butyl-6-hydroxy-10-chlorobenzo(c)quinolizinium chloride co-treated with the compound] results in increased activity of CFTR protein mutant form (PMID 15163550)
- 5-butyl-6-hydroxy-10-chlorobenzo(c)quinolizinium chloride inhibits the reaction [CFTR protein mutant form inhibits the reaction [[the compound co-treated with Genistein] results in increased transport of Iodides]] (PMID 18230692)
- 5-butyl-7-chloro-6-hydroxybenzo(c)quinolizinium inhibits the reaction [CFTR protein mutant form inhibits the reaction [[the compound co-treated with Genistein] results in increased transport of Iodides]] (PMID 18230692)
- 6-hydroxy-10-chlorobenzo(c)quinolizinium inhibits the reaction [CFTR protein mutant form inhibits the reaction [[the compound co-treated with Genistein] results in increased transport of Iodides]] (PMID 18230692)
- benzyloxycarbonylleucyl-leucyl-leucine aldehyde promotes the reaction [5-butyl-7-chloro-6-hydroxybenzo(c)quinolizinium inhibits the reaction [CFTR protein mutant form inhibits the reaction [[the compound co-treated with Genistein] results in increased transport of Iodides]]] (PMID 18230692)
- benzyloxycarbonylleucyl-leucyl-leucine aldehyde promotes the reaction [miglustat inhibits the reaction [CFTR protein mutant form inhibits the reaction [[the compound co-treated with Genistein] results in increased transport of Iodides]]] (PMID 18230692)
- Brefeldin A inhibits the reaction [5-butyl-7-chloro-6-hydroxybenzo(c)quinolizinium inhibits the reaction [CFTR protein mutant form inhibits the reaction [[the compound co-treated with Genistein] results in increased transport of Iodides]]] (PMID 18230692)
- Brefeldin A inhibits the reaction [miglustat inhibits the reaction [CFTR protein mutant form inhibits the reaction [[the compound co-treated with Genistein] results in increased transport of Iodides]]] (PMID 18230692)
- CFTR protein mutant form inhibits the reaction [[the compound co-treated with Genistein] results in increased transport of Iodides] (PMID 18230692)
- the compound binds to and results in decreased activity of CFTR protein (PMID 15194485)
- [the compound co-treated with 1-Methyl-3-isobutylxanthine] results in increased activity of CFTR protein (PMID 15763242)
- [the compound co-treated with Genistein] results in increased activity of CFTR protein (PMID 18230692)
- [[the compound co-treated with Genistein] results in increased activity of CFTR protein] which results in increased transport of Iodides (PMID 18230692)
- [the compound co-treated with lumacaftor] results in increased activity of CFTR protein mutant form (PMID 32374624)
- [the compound co-treated with NS 004] results in increased activity of CFTR protein mutant form (PMID 14502435)
- the compound promotes the reaction [CFTR protein affects the export of Chlorides] (PMID 12914781)
- the compound promotes the reaction [Nimodipine results in increased activity of CFTR protein] (PMID 33872679)
- the compound results in increased phosphorylation of and results in increased activity of CFTR protein (PMID 21724857)
- fenamic acid inhibits the reaction [[[the compound co-treated with Genistein] results in increased activity of CFTR protein] which results in increased transport of Iodides] (PMID 18230692)
- fenamic acid inhibits the reaction [the compound results in increased activity of CFTR protein] (PMID 16038730)
- geldanamycin promotes the reaction [5-butyl-7-chloro-6-hydroxybenzo(c)quinolizinium inhibits the reaction [CFTR protein mutant form inhibits the reaction [[the compound co-treated with Genistein] results in increased transport of Iodides]]] (PMID 18230692)
- geldanamycin promotes the reaction [miglustat inhibits the reaction [CFTR protein mutant form inhibits the reaction [[the compound co-treated with Genistein] results in increased transport of Iodides]]] (PMID 18230692)
- Glyburide inhibits the reaction [[[the compound co-treated with Genistein] results in increased activity of CFTR protein] which results in increased transport of Iodides] (PMID 18230692)
- Glyburide inhibits the reaction [the compound results in increased activity of CFTR protein] (PMID 14967738, 19061877)
- [ivacaftor co-treated with the compound co-treated with lumacaftor] results in increased activity of CFTR protein mutant form (PMID 32374624)
- [ivacaftor co-treated with the compound] results in increased activity of CFTR protein (PMID 32374624)
- miglustat inhibits the reaction [CFTR protein mutant form inhibits the reaction [[the compound co-treated with Genistein] results in increased transport of Iodides]] (PMID 18230692)
- N-(2-(4-bromocinnamylamino)ethyl)-5-isoquinolinesulfonamide inhibits the reaction [the compound results in increased activity of CFTR protein] (PMID 14967738)
- N-(2-(4-bromocinnamylamino)ethyl)-5-isoquinolinesulfonamide inhibits the reaction [the compound results in increased phosphorylation of CFTR protein] (PMID 21724857)
- Ozone inhibits the reaction [the compound results in increased activity of CFTR protein] (PMID 19061877)
- Thapsigargin promotes the reaction [5-butyl-7-chloro-6-hydroxybenzo(c)quinolizinium inhibits the reaction [CFTR protein mutant form inhibits the reaction [[the compound co-treated with Genistein] results in increased transport of Iodides]]] (PMID 18230692)
- Thapsigargin promotes the reaction [miglustat inhibits the reaction [CFTR protein mutant form inhibits the reaction [[the compound co-treated with Genistein] results in increased transport of Iodides]]] (PMID 18230692)
- VRT 532 analog promotes the reaction [the compound results in increased activity of CFTR protein mutant form] (PMID 22074181)
- VRT 532 promotes the reaction [the compound results in increased activity of CFTR protein mutant form] (PMID 21724857)
- the compound promotes the reaction [CGA protein results in increased abundance of Cyclic AMP] (PMID 20378682)
- perfluorobutanesulfonic acid inhibits the reaction [the compound results in increased expression of CGA protein] (PMID 33144174)
- perfluorooctane sulfonic acid inhibits the reaction [the compound results in increased expression of CGA protein] (PMID 33144174)
- Valproic Acid inhibits the reaction [the compound results in increased expression of CGB1 mRNA] (PMID 37385477)
- Valproic Acid inhibits the reaction [the compound results in increased secretion of CGB1 protein] (PMID 37385477)
- [Cadmium Chloride results in increased abundance of Cadmium] inhibits the reaction [the compound results in increased expression of CGB3 mRNA] (PMID 35908931)
- cobaltous chloride inhibits the reaction [Valproic Acid promotes the reaction [the compound results in increased expression of CGB3 mRNA]] (PMID 38296531)
- the compound promotes the reaction [Benzo(a)pyrene results in increased expression of CGB3 mRNA] (PMID 24361490)
- the compound promotes the reaction [CGB3 protein results in increased abundance of Cyclic AMP] (PMID 23347875)
- Flame Retardants inhibits the reaction [[CGB3 protein co-treated with the compound] results in increased abundance of Cyclic AMP] (PMID 23347875)
- Flame Retardants inhibits the reaction [the compound promotes the reaction [CGB3 protein results in increased abundance of Cyclic AMP]] (PMID 23347875)
- hexabromocyclododecane inhibits the reaction [the compound promotes the reaction [CGB3 protein results in increased abundance of Cyclic AMP]] (PMID 23347875)
- N-(2-(4-bromocinnamylamino)ethyl)-5-isoquinolinesulfonamide affects the reaction [the compound results in increased expression of CGB3 mRNA] (PMID 35908931)
- Valproic Acid promotes the reaction [the compound results in increased expression of CGB3 mRNA] (PMID 38296531)
- Valproic Acid promotes the reaction [the compound results in increased expression of CGB3 protein] (PMID 38296531)
- perfluorobutanesulfonic acid inhibits the reaction [the compound results in increased expression of CGB7 mRNA] (PMID 33144174)
- perfluorooctane sulfonic acid inhibits the reaction [the compound results in increased expression of CGB7 mRNA] (PMID 33144174)
- [the compound co-treated with Diethylhexyl Phthalate] affects the expression of CKMT1A mRNA (PMID 35892601)
- 1-(2-cyclohexylethyl)-3-(2-methoxyphenylacetyl)indole inhibits the reaction [[3-(2-hydroxy-4-(1,1-dimethylheptyl)phenyl)-4-(3-hydroxypropyl)cyclohexanol binds to and results in increased activity of CNR1 protein] inhibits the reaction [the compound results in increased chemical synthesis of Cyclic AMP]] (PMID 27429655)
- (1-(2-morpholin-4-yl-ethyl)-1H-indol-3-yl)-(2,2,3,3-tetramethylcyclopropyl)methanone inhibits the reaction [[3-(2-hydroxy-4-(1,1-dimethylheptyl)phenyl)-4-(3-hydroxypropyl)cyclohexanol binds to and results in increased activity of CNR1 protein] inhibits the reaction [the compound results in increased chemical synthesis of Cyclic AMP]] (PMID 27429655)
- 1-(5-fluoropentyl)-3-(4-methyl-1-naphthoyl)indole analog inhibits the reaction [[3-(2-hydroxy-4-(1,1-dimethylheptyl)phenyl)-4-(3-hydroxypropyl)cyclohexanol binds to and results in increased activity of CNR1 protein] inhibits the reaction [the compound results in increased chemical synthesis of Cyclic AMP]] (PMID 27429655)
- 1-(5-fluoropentyl)-3-(4-methyl-1-naphthoyl)indole inhibits the reaction [[3-(2-hydroxy-4-(1,1-dimethylheptyl)phenyl)-4-(3-hydroxypropyl)cyclohexanol binds to and results in increased activity of CNR1 protein] inhibits the reaction [the compound results in increased chemical synthesis of Cyclic AMP]] (PMID 27429655)
- 1-(cyclohexylmethyl)-1H-indole-3-carboxylic acid 8-quinolinyl ester inhibits the reaction [[3-(2-hydroxy-4-(1,1-dimethylheptyl)phenyl)-4-(3-hydroxypropyl)cyclohexanol binds to and results in increased activity of CNR1 protein] inhibits the reaction [the compound results in increased chemical synthesis of Cyclic AMP]] (PMID 27429655)
- 1-pentyfluoro-1H-indole-3-carboxylic acid 8-quinolinyl ester inhibits the reaction [[3-(2-hydroxy-4-(1,1-dimethylheptyl)phenyl)-4-(3-hydroxypropyl)cyclohexanol binds to and results in increased activity of CNR1 protein] inhibits the reaction [the compound results in increased chemical synthesis of Cyclic AMP]] (PMID 27429655)
- (1-pentyl-1H-indol-3-yl)(2,2,3,3-tetramethylcyclopropyl)methanone inhibits the reaction [[3-(2-hydroxy-4-(1,1-dimethylheptyl)phenyl)-4-(3-hydroxypropyl)cyclohexanol binds to and results in increased activity of CNR1 protein] inhibits the reaction [the compound results in increased chemical synthesis of Cyclic AMP]] (PMID 27429655)
- 1-pentyl-1H-indole-3-carboxylic acid 8-quinolinyl ester inhibits the reaction [[3-(2-hydroxy-4-(1,1-dimethylheptyl)phenyl)-4-(3-hydroxypropyl)cyclohexanol binds to and results in increased activity of CNR1 protein] inhibits the reaction [the compound results in increased chemical synthesis of Cyclic AMP]] (PMID 27429655)
- 1-pentyl-3-(1-naphthoyl)indole analog inhibits the reaction [[3-(2-hydroxy-4-(1,1-dimethylheptyl)phenyl)-4-(3-hydroxypropyl)cyclohexanol binds to and results in increased activity of CNR1 protein] inhibits the reaction [the compound results in increased chemical synthesis of Cyclic AMP]] (PMID 27429655)
- 2-(4-methoxyphenyl)-1-(1-pentyl-indol-3-yl)methanone inhibits the reaction [[3-(2-hydroxy-4-(1,1-dimethylheptyl)phenyl)-4-(3-hydroxypropyl)cyclohexanol binds to and results in increased activity of CNR1 protein] inhibits the reaction [the compound results in increased chemical synthesis of Cyclic AMP]] (PMID 27429655)
- [3-(2-hydroxy-4-(1,1-dimethylheptyl)phenyl)-4-(3-hydroxypropyl)cyclohexanol binds to and results in increased activity of CNR1 protein] inhibits the reaction [the compound results in increased chemical synthesis of Cyclic AMP] (PMID 27429655)
- 3-(2-hydroxy-4-(1,1-dimethylheptyl)phenyl)-4-(3-hydroxypropyl)cyclohexanol inhibits the reaction [the compound results in increased activity of CNR1 protein] (PMID 28861508)
- 3-((adamantan-1-yl)carbonyl)-1-pentylindole analog inhibits the reaction [[3-(2-hydroxy-4-(1,1-dimethylheptyl)phenyl)-4-(3-hydroxypropyl)cyclohexanol binds to and results in increased activity of CNR1 protein] inhibits the reaction [the compound results in increased chemical synthesis of Cyclic AMP]] (PMID 27429655)
- 3-((adamantan-1-yl)carbonyl)-1-pentylindole inhibits the reaction [[3-(2-hydroxy-4-(1,1-dimethylheptyl)phenyl)-4-(3-hydroxypropyl)cyclohexanol binds to and results in increased activity of CNR1 protein] inhibits the reaction [the compound results in increased chemical synthesis of Cyclic AMP]] (PMID 27429655)
- (4-ethyl-1-naphthalenyl)(1-(5-fluoropentyl)-1H-indol-3-yl)methanone inhibits the reaction [[3-(2-hydroxy-4-(1,1-dimethylheptyl)phenyl)-4-(3-hydroxypropyl)cyclohexanol binds to and results in increased activity of CNR1 protein] inhibits the reaction [the compound results in increased chemical synthesis of Cyclic AMP]] (PMID 27429655)
- AM 6527 analog inhibits the reaction [[3-(2-hydroxy-4-(1,1-dimethylheptyl)phenyl)-4-(3-hydroxypropyl)cyclohexanol binds to and results in increased activity of CNR1 protein] inhibits the reaction [the compound results in increased chemical synthesis of Cyclic AMP]] (PMID 27429655)
- AM 6527 inhibits the reaction [[3-(2-hydroxy-4-(1,1-dimethylheptyl)phenyl)-4-(3-hydroxypropyl)cyclohexanol binds to and results in increased activity of CNR1 protein] inhibits the reaction [the compound results in increased chemical synthesis of Cyclic AMP]] (PMID 27429655)
- CNR1 protein affects the susceptibility to the compound (PMID 27527584)
- CNR1 protein inhibits the reaction [the compound results in increased chemical synthesis of Cyclic AMP] (PMID 27429655)
- delta(9)-tetrahydrocannabinolic acid inhibits the reaction [3-(2-hydroxy-4-(1,1-dimethylheptyl)phenyl)-4-(3-hydroxypropyl)cyclohexanol inhibits the reaction [the compound results in increased activity of CNR1 protein]] (PMID 28861508)
- delta(9)-tetrahydrocannabinolic acid inhibits the reaction [the compound results in increased activity of CNR1 protein] (PMID 28861508)
- [Dronabinol binds to and results in increased activity of CNR1 protein] inhibits the reaction [the compound results in increased chemical synthesis of Cyclic AMP] (PMID 27429655)
- Dronabinol inhibits the reaction [[3-(2-hydroxy-4-(1,1-dimethylheptyl)phenyl)-4-(3-hydroxypropyl)cyclohexanol binds to and results in increased activity of CNR1 protein] inhibits the reaction [the compound results in increased chemical synthesis of Cyclic AMP]] (PMID 27429655)

Compound: Colforsin (MeSH D005576)
